D-alanine degradation in Escherichia coli (strain SE11)

Class: Amino-acid degradation

Sub-pathway: NH(3) and pyruvate from D-alanine
Step 1 of 1: D-amino acid dehydrogenase, gene dadA (ECSE_1237), UniProt B6I9Q0, EC 1.4.99.-
  a D-alpha-amino acid + A + H2O = a 2-oxocarboxylate + AH2 + NH4(+) [RHEA:18125]
  Cofactors: FAD
